Curated chemical-gene interactions, Comparative Toxicogenomics Database (part 3 of 6)
Organism: Homo sapiens

- Betulinic Acid inhibits the reaction [[Chloroquine co-treated with the compound] results in increased expression of DDIT3 protein] (PMID 30482226)
- [the compound co-treated with Chloroquine] results in increased expression of DDIT3 protein (PMID 30482226)
- the compound inhibits the reaction [Tunicamycin results in increased expression of DDIT3 protein] (PMID 16357177)
- the compound promotes the reaction [gambogic acid results in increased expression of DDIT3 protein] (PMID 24291039)
- DDIT3 results in decreased susceptibility to the compound (PMID 20022965)
- Doxorubicin promotes the reaction [[the compound co-treated with Chloroquine] results in increased expression of DDIT3 protein] (PMID 30482226)
- Doxorubicin promotes the reaction [the compound results in increased expression of DDIT3 protein] (PMID 30482226)
- gambogic acid promotes the reaction [the compound results in increased expression of DDIT3 protein] (PMID 24291039)
- Nitroprusside promotes the reaction [the compound results in increased expression of DDIT3 protein] (PMID 30482226)
- Nitroprusside promotes the reaction [[Chloroquine co-treated with the compound] results in increased expression of DDIT3 protein] (PMID 30482226)
- [alvocidib co-treated with the compound] results in increased secretion of DIABLO protein (PMID 15039284)
- [the compound co-treated with 1-(2-cyano-3,12-dioxooleana-1,9-dien-28-oyl) imidazole] results in decreased localization of DIABLO protein (PMID 15070698)
- [the compound co-treated with Butyrates] affects the localization of DIABLO protein (PMID 12893773)
- [the compound co-treated with TNFSF10 protein] results in increased expression of DIABLO protein (PMID 12902978)
- [the compound co-treated with Vorinostat] affects the localization of DIABLO protein (PMID 12893773)
- the compound promotes the reaction [TNFSF10 protein results in increased localization of DIABLO protein] (PMID 12902978)
- the compound promotes the reaction [ricolinostat results in increased phosphorylation of EIF2AK3 protein] (PMID 22262760)
- EIF2AK3 mutant form inhibits the reaction [the compound results in increased phosphorylation of EIF2S1 protein] (PMID 20022965)
- EIF2AK3 results in decreased susceptibility to the compound (PMID 20022965)
- the compound affects the reaction [ricolinostat results in increased phosphorylation of EIF2S1 protein] (PMID 22262760)
- the compound inhibits the reaction [Tunicamycin results in increased phosphorylation of EIF2S1 protein] (PMID 16357177)
- [trichostatin A co-treated with the compound] results in decreased phosphorylation of EIF4EBP1 protein (PMID 21345073)
- the compound promotes the reaction [Lapatinib results in decreased phosphorylation of ERBB2 protein] (PMID 20701607)
- Lapatinib promotes the reaction [the compound results in decreased phosphorylation of ERBB2 protein] (PMID 20701607)
- ERCC3 gene SNP results in increased susceptibility to the compound (PMID 20864405)
- ERCC4 gene SNP results in increased susceptibility to the compound (PMID 20864405)
- the compound affects the reaction [ricolinostat affects the phosphorylation of ERN1 protein] (PMID 22262760)
- ERN1 results in decreased susceptibility to the compound (PMID 16357177)
- the compound binds to and results in decreased activity of ESR1 protein (PMID 25752796)
- the compound inhibits the reaction [Estradiol results in increased activity of ESR1 protein] (PMID 30818834)
- [Arsenic Trioxide co-treated with the compound] results in decreased expression of ESR2 mRNA (PMID 25913414)
- the compound binds to and results in decreased activity of ESR2 protein (PMID 25752796)
- the compound inhibits the reaction [Estradiol results in increased activity of ESR2 protein] (PMID 30818834)
- the compound inhibits the reaction [PPARGC1A protein results in increased activity of ESRRA protein] (PMID 30818834)
- the compound inhibits the reaction [XCT790 results in decreased activity of ESRRA protein] (PMID 30818834)
- [Dexamethasone co-treated with Lenalidomide co-treated with the compound] results in increased expression of F3 mRNA (PMID 23696885)
- [Dexamethasone co-treated with Lenalidomide co-treated with the compound] results in increased expression of F3 protein (PMID 23696885)
- [the compound co-treated with Vorinostat] results in increased expression of FAS protein (PMID 17351739)
- [the compound co-treated with Vorinostat] results in increased expression of FASLG mRNA (PMID 17351739)
- [the compound co-treated with Vorinostat] results in increased expression of FASLG protein (PMID 17351739)
- the compound promotes the reaction [Arsenic Trioxide results in increased activity of FASLG] (PMID 20471514)
- Curcumin inhibits the reaction [[Vorinostat co-treated with the compound] results in increased expression of FASLG protein] (PMID 17351739)
- [Arsenic Trioxide co-treated with the compound] results in increased expression of FOXA1 mRNA (PMID 25913414)
- TERT protein inhibits the reaction [the compound results in increased expression of GLB1 protein] (PMID 36401358)
- [the compound co-treated with lonafarnib] results in decreased expression of GSK3A protein modified form (PMID 16118318)
- [the compound co-treated with lonafarnib] results in decreased expression of GSK3B protein modified form (PMID 16118318)
- the compound results in decreased activity of and results in increased phosphorylation of GSK3B protein (PMID 24085292)
- GSK3B protein mutant form inhibits the reaction [the compound results in increased degradation of NFKBIA protein] (PMID 24085292)
- Wortmannin inhibits the reaction [the compound results in decreased activity of and results in increased phosphorylation of GSK3B protein] (PMID 24085292)
- Acetylcysteine inhibits the reaction [[the compound co-treated with romidepsin] results in increased phosphorylation of H2AX protein] (PMID 15173094)
- [the compound co-treated with romidepsin] results in increased phosphorylation of H2AX protein (PMID 15173094)
- leptomycin B promotes the reaction [the compound results in increased expression of H2AX protein modified form] (PMID 16778179)
- HDAC6 results in decreased susceptibility to the compound (PMID 16585204)
- abexinostat promotes the reaction [the compound results in increased expression of HMOX1 mRNA] (PMID 19417023)
- [Arsenic Trioxide co-treated with the compound] results in decreased expression of HMOX1 mRNA (PMID 25913414)
- [cobaltiprotoporphyrin results in increased expression of HMOX1 protein] which results in increased susceptibility to the compound (PMID 17895889)
- HMOX1 protein results in increased susceptibility to the compound (PMID 17895889)
- abexinostat promotes the reaction [the compound results in decreased expression of HMOX2 mRNA] (PMID 19417023)
- the compound promotes the reaction [HSF1 protein binds to HSPA1A promoter] (PMID 23874968)
- HSF1 protein promotes the reaction [the compound results in increased expression of ZFAND2A protein] (PMID 24619424)
- HSF2 protein inhibits the reaction [the compound results in increased expression of ZFAND2A protein] (PMID 24619424)
- HSPA1A protein results in decreased susceptibility to the compound (PMID 23874968)
- HSPA1B protein affects the susceptibility to the compound (PMID 23874968)
- HSPA1B protein results in decreased susceptibility to the compound (PMID 23874968)
- the compound inhibits the reaction [Brefeldin A results in increased expression of HSPA5 protein] (PMID 18723477)
- the compound inhibits the reaction [Tunicamycin results in increased expression of HSPA5 protein] (PMID 16357177)
- the compound promotes the reaction [gambogic acid results in increased expression of HSPA5 protein] (PMID 24291039)
- the compound promotes the reaction [geldanamycin results in increased expression of HSPA5 protein] (PMID 15141013)
- gambogic acid promotes the reaction [the compound results in increased expression of HSPA5 protein] (PMID 24291039)
- geldanamycin promotes the reaction [the compound results in increased expression of HSPA5 protein] (PMID 15141013)
- HSPA5 results in decreased susceptibility to the compound (PMID 20546536)
- MYC protein promotes the reaction [the compound results in increased expression of HSPA5 protein] (PMID 18641367)
- HSPB1 protein results in decreased susceptibility to the compound (PMID 14559800)
- [Arsenic Trioxide co-treated with the compound] results in decreased expression of ICAM1 mRNA (PMID 25913414)
- [romidepsin co-treated with the compound] results in decreased expression of ICAM1 protein (PMID 18223231)
- IGF1R gene SNP results in increased susceptibility to the compound (PMID 20864405)
- the compound inhibits the reaction [IGF2 protein results in increased expression of STS mRNA] (PMID 24055520)
- the compound inhibits the reaction [IGF2 protein results in increased expression of STS protein] (PMID 24055520)
- the compound promotes the reaction [abexinostat results in decreased expression of IKBKB mRNA] (PMID 19417023)
- IKBKB protein affects the reaction [the compound results in increased phosphorylation of and results in increased degradation of NFKBIA protein] (PMID 24085292)
- the compound inhibits the reaction [IL6 protein results in decreased susceptibility to Dexamethasone] (PMID 23063726)
- [Dexamethasone co-treated with the compound] inhibits the reaction [IL6 protein results in increased expression of SOD2 mRNA] (PMID 23063726)
- [Dexamethasone co-treated with the compound] results in decreased expression of IL6 mRNA (PMID 23063726)
- [Dexamethasone co-treated with the compound] results in decreased secretion of IL6 protein (PMID 23063726)
- 3-(5-(4-(cyclopentyloxy)-2-hydroxybenzoyl)-2-((3-hydroxy-1,2-benzisoxazol-6-yl)methoxy)phenyl)propionic acid promotes the reaction [the compound results in decreased expression of IRF4 protein] (PMID 37657595)
- the compound promotes the reaction [3-(5-(4-(cyclopentyloxy)-2-hydroxybenzoyl)-2-((3-hydroxy-1,2-benzisoxazol-6-yl)methoxy)phenyl)propionic acid results in decreased expression of IRF4 protein] (PMID 37657595)
- [Arsenic Trioxide co-treated with the compound] results in decreased expression of ITGAV mRNA (PMID 25913414)
- [Arsenic Trioxide co-treated with the compound] results in decreased expression of JUN mRNA (PMID 25913414)
- [Arsenic Trioxide co-treated with the compound] results in increased activity of JUN protein modified form (PMID 17495969)
- [the compound co-treated with Sorafenib] results in increased phosphorylation of JUN protein (PMID 16985072)
- pyrazolanthrone inhibits the reaction [the compound results in increased phosphorylation of JUN protein] (PMID 12393500, 16357177)
- 3-(5-(4-(cyclopentyloxy)-2-hydroxybenzoyl)-2-((3-hydroxy-1,2-benzisoxazol-6-yl)methoxy)phenyl)propionic acid promotes the reaction [the compound results in decreased expression of JUNB protein] (PMID 37657595)
- the compound promotes the reaction [3-(5-(4-(cyclopentyloxy)-2-hydroxybenzoyl)-2-((3-hydroxy-1,2-benzisoxazol-6-yl)methoxy)phenyl)propionic acid results in decreased expression of JUNB protein] (PMID 37657595)
- [the compound co-treated with Sorafenib] results in decreased phosphorylation of KDR protein (PMID 16985072)
- [Arsenic Trioxide co-treated with the compound] results in decreased expression of KMT2A mRNA (PMID 25913414)
- [Arsenic Trioxide co-treated with the compound] results in increased expression of LY96 mRNA (PMID 25913414)
- the compound inhibits the reaction [Cycloheximide results in increased degradation of MAF1 protein] (PMID 31645432)
- MAP1LC3B protein affects the reaction [the compound results in increased phosphorylation of NFKBIA protein] (PMID 24085292)
- [the compound co-treated with Butyrates] results in decreased expression of MAP2K1 protein (PMID 12893773)
- [the compound co-treated with Vorinostat] results in decreased expression of MAP2K1 protein (PMID 12893773)
- alvocidib promotes the reaction [the compound results in increased phosphorylation of and results in increased activity of MAP2K4 protein] (PMID 15039284)
- the compound results in increased phosphorylation of and results in increased activity of MAP2K4 protein (PMID 15039284)
- alvocidib inhibits the reaction [the compound results in increased expression of MAPK1 protein modified form] (PMID 15039284)
- [the compound co-treated with Butyrates] results in decreased expression of MAPK1 protein (PMID 12893773)
- [the compound co-treated with Panobinostat] results in decreased activity of MAPK1 protein (PMID 18445700)
- [the compound co-treated with Vorinostat] results in decreased expression of MAPK1 protein (PMID 12893773)
- the compound promotes the reaction [Curcumin results in decreased phosphorylation of MAPK1 protein] (PMID 19383353)
- Lapatinib inhibits the reaction [the compound results in increased phosphorylation of MAPK1 protein] (PMID 20701607)
- Acetylcysteine inhibits the reaction [[the compound co-treated with Butyrates] results in increased phosphorylation of and results in increased activity of MAPK10 protein] (PMID 15173093)
- Acetylcysteine inhibits the reaction [[the compound co-treated with Vorinostat] results in increased phosphorylation of and results in increased activity of MAPK10 protein] (PMID 15173093)
- [[the compound co-treated with Butyrates] results in increased abundance of Reactive Oxygen Species] which results in increased phosphorylation of and results in increased activity of MAPK10 protein (PMID 15173093)
- [the compound co-treated with Butyrates] results in increased phosphorylation of and results in increased activity of MAPK10 protein (PMID 15173093)
- [[the compound co-treated with Vorinostat] results in increased abundance of Reactive Oxygen Species] which results in increased phosphorylation of and results in increased activity of MAPK10 protein (PMID 15173093)
- [the compound co-treated with Vorinostat] results in increased phosphorylation of and results in increased activity of MAPK10 protein (PMID 15173093)
- [the compound co-treated with Butyrates] results in increased phosphorylation of MAPK14 protein (PMID 12893773)
- [the compound co-treated with Vorinostat] results in increased phosphorylation of MAPK14 protein (PMID 12893773)
- alvocidib inhibits the reaction [the compound results in increased expression of MAPK3 protein modified form] (PMID 15039284)
- [the compound co-treated with Butyrates] results in decreased expression of MAPK3 protein (PMID 12893773)
- [the compound co-treated with Panobinostat] results in decreased activity of MAPK3 protein (PMID 18445700)
- [the compound co-treated with Vorinostat] results in decreased expression of MAPK3 protein (PMID 12893773)
- the compound promotes the reaction [Curcumin results in decreased phosphorylation of MAPK3 protein] (PMID 19383353)
- Lapatinib inhibits the reaction [the compound results in increased phosphorylation of MAPK3 protein] (PMID 20701607)
- Acetylcysteine inhibits the reaction [[the compound co-treated with Butyrates] results in increased phosphorylation of and results in increased activity of MAPK8 protein] (PMID 15173093)
- Acetylcysteine inhibits the reaction [[the compound co-treated with Vorinostat] results in increased phosphorylation of and results in increased activity of MAPK8 protein] (PMID 15173093)
- alvocidib promotes the reaction [the compound results in increased phosphorylation of and results in increased activity of MAPK8 protein] (PMID 15039284)
- [[the compound co-treated with Butyrates] results in increased abundance of Reactive Oxygen Species] which results in increased phosphorylation of and results in increased activity of MAPK8 protein (PMID 15173093)
- [the compound co-treated with Butyrates] results in increased phosphorylation of and results in increased activity of MAPK8 protein (PMID 12893773, 15173093)
- [the compound co-treated with Sorafenib] results in increased phosphorylation of MAPK8 protein (PMID 16985072)
- [[the compound co-treated with Vorinostat] results in increased abundance of Reactive Oxygen Species] which results in increased phosphorylation of and results in increased activity of MAPK8 protein (PMID 15173093)
- [the compound co-treated with Vorinostat] results in increased phosphorylation of and results in increased activity of MAPK8 protein (PMID 12893773, 15173093)
- the compound results in increased phosphorylation of and results in increased activity of MAPK8 protein (PMID 15039284)
- CGC 11093 promotes the reaction [the compound results in increased phosphorylation of MAPK8 protein] (PMID 18559525)
- MAPK8 results in increased susceptibility to [the compound co-treated with CGC 11093] (PMID 18559525)
- [the compound co-treated with Arsenic Trioxide] affects the expression of MAPK9 protein (PMID 18718063)
- [the compound co-treated with Sorafenib] results in increased phosphorylation of MAPK9 protein (PMID 16985072)
- CGC 11093 promotes the reaction [the compound results in increased phosphorylation of MAPK9 protein] (PMID 18559525)
- MAPK9 results in increased susceptibility to [the compound co-treated with CGC 11093] (PMID 18559525)
- MBL2 gene SNP results in increased susceptibility to the compound (PMID 20864405)
- Acetylcysteine inhibits the reaction [[the compound co-treated with Butyrates] results in decreased expression of MCL1 protein] (PMID 15173093)
- Acetylcysteine inhibits the reaction [[the compound co-treated with Vorinostat] results in decreased expression of MCL1 protein] (PMID 15173093)
- Boc-D-FMK inhibits the reaction [[the compound co-treated with Butyrates] results in decreased expression of MCL1 protein] (PMID 15173093)
- Boc-D-FMK inhibits the reaction [[the compound co-treated with Vorinostat] results in decreased expression of MCL1 protein] (PMID 15173093)
- [the compound co-treated with Butyrates] results in decreased expression of MCL1 protein (PMID 15173093)
- [[the compound co-treated with Butyrates] results in increased abundance of Reactive Oxygen Species] which results in decreased expression of MCL1 protein (PMID 15173093)
- [the compound co-treated with N,N-dimethylsphingosine] results in decreased expression of MCL1 protein (PMID 21195056)
- [the compound co-treated with SCIO-469] results in decreased expression of MCL1 protein (PMID 16617327)
- [the compound co-treated with SCIO-469] results in decreased expression of MCL1 protein modified form (PMID 16617327)
- [the compound co-treated with Vorinostat] results in decreased expression of MCL1 protein (PMID 15173093)
- [[the compound co-treated with Vorinostat] results in increased abundance of Reactive Oxygen Species] which results in decreased expression of MCL1 protein (PMID 15173093)
- MCL1 protein results in decreased susceptibility to the compound (PMID 19100720)
- MCL1 results in decreased susceptibility to the compound (PMID 18566236)
- romidepsin inhibits the reaction [the compound results in increased expression of MCL1 protein] (PMID 18223231)
- SCIO-469 promotes the reaction [the compound results in increased cleavage of MCL1 protein] (PMID 16617327)
- TNFSF10 protein inhibits the reaction [the compound results in increased expression of MCL1 protein] (PMID 19100720)
- the compound promotes the reaction [TP53 protein binds to MDM2 protein] (PMID 12393500)
- the compound inhibits the reaction [Disulfiram results in increased degradation of MGMT protein] (PMID 24193513)
- the compound promotes the reaction [butein results in decreased expression of MMP9 protein] (PMID 20696233)
- the compound promotes the reaction [capillarisin results in decreased expression of MMP9 protein] (PMID 24333736)
- [the compound co-treated with abexinostat] results in decreased expression of MYC mRNA (PMID 19417023)
- the compound promotes the reaction [abexinostat results in decreased expression of MYC protein] (PMID 19417023)
- MYC protein promotes the reaction [the compound results in increased expression of PMAIP1 protein] (PMID 18641367)
- MYO5A gene SNP results in increased susceptibility to the compound (PMID 20864405)
- [the compound co-treated with Vorinostat] results in decreased activity of [NFKB1 protein binds to RELA protein] (PMID 12893773)
- the compound inhibits the reaction [belinostat results in increased expression of NFKB1 protein] (PMID 18223231)
- the compound inhibits the reaction [romidepsin results in increased expression of NFKB1 protein] (PMID 18223231)
- the compound promotes the reaction [Fenretinide inhibits the reaction [TNF protein results in increased activity of NFKB1 protein]] (PMID 16230421)
- [Resveratrol co-treated with the compound] results in decreased activity of [RELA protein binds to NFKB1 protein] (PMID 17164350)
- 2-(4-morpholinyl)-8-phenyl-4H-1-benzopyran-4-one inhibits the reaction [the compound results in increased degradation of NFKBIA protein] (PMID 24085292)
- alvocidib promotes the reaction [the compound results in increased expression of NFKBIA protein modified form] (PMID 15039284)
- Ammonium Chloride inhibits the reaction [the compound results in increased degradation of NFKBIA protein] (PMID 24085292)
- [the compound co-treated with Arsenic Trioxide] affects the expression of NFKBIA protein (PMID 18718063)
- [the compound co-treated with TNFSF10 protein] inhibits the reaction [TNF protein results in increased degradation of NFKBIA protein] (PMID 19261616)
- the compound inhibits the reaction [belinostat results in increased expression of NFKBIA protein] (PMID 18223231)
- the compound inhibits the reaction [romidepsin results in increased expression of NFKBIA protein] (PMID 18223231)
- the compound promotes the reaction [alvocidib results in increased expression of NFKBIA protein modified form] (PMID 15039284)
- the compound results in increased phosphorylation of and results in increased degradation of NFKBIA protein (PMID 24085292)
- Chloroquine inhibits the reaction [the compound results in increased degradation of NFKBIA protein] (PMID 24085292)
- [Dexamethasone co-treated with the compound] results in increased expression of NFKBIA mRNA (PMID 23063726)
- [Dexamethasone co-treated with the compound] results in increased phosphorylation of NFKBIA protein (PMID 23063726)
- Dexamethasone inhibits the reaction [the compound results in increased degradation of NFKBIA protein] (PMID 23063726)
- NFKBIA protein mutant form inhibits the reaction [the compound results in increased expression of PTGS2 protein] (PMID 24085292)
- SC 514 affects the reaction [the compound results in increased phosphorylation of NFKBIA protein] (PMID 24085292)
- SC 514 inhibits the reaction [the compound results in increased degradation of NFKBIA protein] (PMID 24085292)
- Wortmannin inhibits the reaction [the compound results in increased degradation of NFKBIA protein] (PMID 24085292)
- the compound inhibits the reaction [Arsenic Trioxide results in decreased expression of NFKBIE mRNA] (PMID 20471514)
- the compound promotes the reaction [Arsenic Trioxide results in increased expression of NLRP12 mRNA] (PMID 20471514)
- Betulinic Acid inhibits the reaction [the compound results in increased expression of NOS1 protein] (PMID 30482226)
- Acetylcysteine inhibits the reaction [NPM1 protein mutant form results in increased susceptibility to the compound] (PMID 23877794)
- NPM1 protein affects the susceptibility to the compound (PMID 23877794)
- NPM1 protein mutant form results in increased susceptibility to the compound (PMID 23877794)
- the compound inhibits the reaction [pregna-4,17-diene-3,16-dione results in decreased activity of NR1H4 protein] (PMID 25257666)
- the compound inhibits the reaction [6-(4-chlorophenyl)imidazo(2,1-b)(1,3)thiazole-5-carbaldehyde O-(3,4-dichlorobenzyl)oxime results in increased activity of NR1I3 protein] (PMID 30818834)
- [alvocidib co-treated with the compound] results in increased cleavage of PARP1 protein (PMID 15039284)
- [Arsenic Trioxide co-treated with the compound] results in increased degradation of PARP1 protein (PMID 17495969)
- benzyloxycarbonyl-valyl-alanyl-aspartic acid analog inhibits the reaction [the compound promotes the reaction [gambogic acid results in increased cleavage of PARP1 protein]] (PMID 24291039)
- benzyloxycarbonyl-valyl-alanyl-aspartic acid analog inhibits the reaction [gambogic acid promotes the reaction [the compound results in increased cleavage of PARP1 protein]] (PMID 24291039)
- [the compound co-treated with abexinostat] results in increased activity of PARP1 protein (PMID 19417023)
- [the compound co-treated with Butyrates] results in increased degradation of PARP1 protein (PMID 12893773)
- [the compound co-treated with Doxorubicin] results in increased cleavage of PARP1 protein (PMID 33775688)
- [the compound co-treated with N,N-dimethylsphingosine] results in increased cleavage of PARP1 protein (PMID 21195056)
- [the compound co-treated with Sorafenib] results in increased cleavage of PARP1 protein (PMID 16985072)
- [the compound co-treated with TNFSF10 protein] results in increased cleavage of PARP1 protein (PMID 12902978, 19261616)
- [the compound co-treated with trichostatin A] results in increased cleavage of and results in increased activity of PARP1 protein (PMID 16904634)
- [the compound co-treated with Vorinostat] results in increased degradation of PARP1 protein (PMID 12893773)
- the compound promotes the reaction [belinostat results in increased cleavage of PARP1 protein] (PMID 18223231)
- the compound promotes the reaction [capillarisin results in increased cleavage of PARP1 protein] (PMID 24333736)
- the compound promotes the reaction [gambogic acid results in increased cleavage of PARP1 protein] (PMID 24291039)
- the compound promotes the reaction [romidepsin results in increased cleavage of PARP1 protein] (PMID 18223231)
- the compound promotes the reaction [TNFSF10 protein results in increased cleavage of PARP1 protein] (PMID 17510429, 20461078)
- the compound promotes the reaction [ZFAND2A protein affects the cleavage of PARP1 protein] (PMID 31540997)
- the compound results in increased cleavage of and results in increased activity of PARP1 protein (PMID 17510429)
- [the compound results in increased susceptibility to and results in increased activity of TNFSF10 protein] which results in increased cleavage of PARP1 protein (PMID 17326159)
- [Curcumin co-treated with the compound] results in increased cleavage of PARP1 protein (PMID 19372569)
- [Dichlororibofuranosylbenzimidazole co-treated with the compound] results in increased cleavage of PARP1 protein (PMID 15039284)
- gambogic acid promotes the reaction [the compound results in increased cleavage of PARP1 protein] (PMID 24291039)
- [RB1 mutant form results in increased susceptibility to the compound] which results in increased cleavage of PARP1 protein (PMID 25522274)
- ricolinostat promotes the reaction [the compound results in increased cleavage of PARP1 protein] (PMID 22262760)
- SCIO-469 promotes the reaction [the compound results in increased cleavage of PARP1 protein] (PMID 16617327)
- TNFRSF10B mutant form inhibits the reaction [the compound promotes the reaction [TNFSF10 protein results in increased cleavage of PARP1 protein]] (PMID 17510429)
- TNFRSF10B mutant form inhibits the reaction [the compound results in increased cleavage of PARP1 protein] (PMID 17510429)
- TNFSF10 protein promotes the reaction [the compound results in increased cleavage of PARP1 protein] (PMID 17659339)
- ZFAND2A protein inhibits the reaction [the compound results in increased cleavage of PARP1 protein] (PMID 31540997)
- [the compound co-treated with Sorafenib] results in decreased phosphorylation of PDGFRB protein (PMID 16985072)
- the compound binds to and results in decreased activity of PGR protein (PMID 25752796)
- the compound inhibits the reaction [Promegestone results in increased activity of PGR protein] (PMID 30818834)
- [Arsenic Trioxide co-treated with the compound] results in decreased expression of PMAIP1 mRNA (PMID 25913414)
- [the compound co-treated with Arsenic Trioxide] results in increased expression of PMAIP1 protein (PMID 21518486)
- [the compound co-treated with Vorinostat] results in increased expression of PMAIP1 protein (PMID 18641367)
- [nutlin 3 co-treated with the compound] results in increased expression of PMAIP1 protein (PMID 20850924)
- PMAIP1 protein results in increased susceptibility to the compound (PMID 16166592, 16928686)
- PMAIP1 results in increased susceptibility to the compound (PMID 16928686)
- the compound inhibits the reaction [Arsenic results in increased degradation of PML protein] (PMID 36880596)
- the compound promotes the reaction [alvocidib results in decreased phosphorylation of POLR2A protein] (PMID 15039284)
- the compound promotes the reaction [Dichlororibofuranosylbenzimidazole results in decreased phosphorylation of POLR2A protein] (PMID 15039284)
- TERT protein inhibits the reaction [the compound results in decreased expression of POT1 mRNA] (PMID 36401358)
- PPARD gene SNP results in increased susceptibility to the compound (PMID 20864405)
- the compound inhibits the reaction [geldanamycin results in decreased expression of and results in decreased phosphorylation of PRKAA1 protein] (PMID 37481222)
- the compound inhibits the reaction [geldanamycin results in decreased expression of and results in decreased phosphorylation of PRKAA2 protein] (PMID 37481222)
- [Arsenic Trioxide co-treated with the compound] results in increased cleavage of and results in increased activity of PRKCD protein (PMID 17495969)
- the compound promotes the reaction [NSC606985 results in increased activity of and results in increased cleavage of PRKCD protein] (PMID 19662097)

Compound: Bortezomib (MeSH D000069286)
